Cholestasis, progressive familial intrahepatic 4
Organism: Homo sapiens
Source: DisGeNet, disease

Members (2):
HSD3B7, TJP2